Pathway figure: Proposed molecular mechanisms
Paper: Maf1 Ameliorates Sepsis-Associated Encephalopathy by Suppressing the NF-kB/NLRP3 Inflammasome Signaling Pathway. Shenglong Chen, et al. Front Immunol. 2020;11:594071. PMC7785707, F7
Candidate Homo sapiens genes, from OCR of the figure and alias matching: MAF1, NLRP3, BCL2, GSDMD
Candidate Mus musculus genes, from OCR of the figure and alias matching: Maf1, Nlrp3, Bcl2, Il1, Gsdmd

Caption: Schematic diagram of the proposed molecular mechanisms. A schematic diagram depicting the molecular mechanism by which Maf1 inhibits blood–brain barrier disruption by competing with p65 to regulate NLRP3 expression. Maf1 protects the blood–brain barrier by directly targeting NLRP3 to decrease apoptosis, the secretion of pro-inflammatory cytokines, blood–brain barrier permeability, and nerve injury.
